fatty acid biosynthesis initiation (plant mitochondria)

Organisms with evidence: Arabidopsis thaliana, Pisum sativum
Source: PlantCyc 17.0

Reaction steps:
1. malonate + coenzyme A + ATP => malonyl-CoA + AMP + pyrophosphate (EC 6.2.1.76; RXN-12359)
   enzyme: malonate-CoA synthetase [Pisum sativum], gene not recorded
2. malonyl-CoA + ACP => coenzyme A + a malonyl-[acp] (EC 2.3.1.39; MALONYL-COA-ACP-TRANSACYL-RXN)
   enzyme: [acyl-carrier protein] S-malonyltransferase [Brassica napus], encoded by Fab D; evidence: PMID 9762909. Note: The only plant malonyl-CoA:ACP transcylase was cloned by using the E.coli homolog sequence. The Brassica napus protein was shown able to functional complement the E.coli fab D mutant.
   enzyme: malonyl-CoA:ACP transacylase [Pisum sativum], gene not recorded
3. malonate + ACP + ATP => a malonyl-[acp] + AMP + pyrophosphate (EC 6.2.1; RXN-12360)
   enzyme: malonyl-ACP synthetase [Pisum sativum], gene not recorded
4. 2 malonyl-[acp] + 2 H+ => an acetoacetyl-[acp] + 2 CO2 + ACP (EC 2.3.1; RXN-12361)
   enzyme: β-ketoacyl-ACP synthase [Arabidopsis thaliana], encoded by AT2G04540
   follows step 2

Genes (2): Fab D, AT2G04540

Identifier: PWY-6799
Pathway class: Fatty Acid Biosynthesis Initiation
Expected taxonomic range: Viridiplantae
References: PMID 14660674, 10671542, 2137086, 12972648

Summary:
In plants, the major site for fatty acid biosynthesis is plastids. However it is known that mitochondria of eukaryotes are also capable of de novo fatty acid biosynthesis. For example, synthesis of fatty acyl-ACP from labeled malonate was detected in isolated mitochondria from pea [PMID 10671542], and from Neurospora [PMID 2137086]. The plant mitochondrial pathway differs from the plastidic pathway. First, in the mitochondrial pathway, malonate, not acetyl-CoA, is the sole precursor of fatty acids, although the source of malonate is still poorly understood [PMID 10671542]. Second, malonyl-ACP serves as both the primer and donor substrates for de novo fatty acid synthesis [PMID 14660674]. Third, there is only one condensing enzyme involved in the mitochondrial pathway. In contrast to the three condensing enzymes in the plastids, KASIII, KASI and KASII, where each carry out the initial condensation, elongation from C4 to C16, and the elongation from C16 to C18 reactions, respectively, the mitochondrial condensing enzyme carries out both the priming and all the elongating reactions [PMID 14660674]. The biological role of the mitochondrial pathway is not entirely clear. One role is to provide octanoyl-ACP for the biosynthesis of lipoate, an important sulfur-containing cofactor of a number of enzymes such as glycine decarboxylase complex and pyruvate dehydrogenase [PMID 10671542]. Another role is likely to provide fatty acyl chains for the synthesis of cardiolipin, a lipid unique to mitochondrial membranes. The pathway does not appear to operate in grasses (Poaceae) [PMID 12972648].
